Sepantronium Bromide (YM-155) on the Whole Transcriptome of MDA-MB-231 Cells: Highlight on Impaired ATR/ATM Fanconi Anemia DNA Damage Response
Effects of Sepantronium Bromide (YM-155) on the Whole Transcriptome of MDA-MB-231 Cells: Highlight on Impaired ATR/ATM Fanconi Anemia DNA Damage Response. ELIZABETH A MAZZIO, et al. Cancer Genomics Proteomics. 2018 Jul-Aug;15(4):249-2264. PMC6070710, F10

. CELL CYCLE: YM-155 affected pathway elements at 20 h (14.6 ng/mL) in MDA-MB-231 cells. Down-regulated transcripts are denoted by solid red, up-regulated transcripts by solid green, and ///// no statistical differences.

Candidate Homo sapiens genes, from OCR of the figure and alias matching: BUB1, SMC1A, ARF1, BUB3, EP300, ESPL1, MDM2, ATR, PRKDC, GSK3B, ATM, SMAD3, PTTG2, SMAD4, SKP2, PTTG1, YWHAB, YWHAE, APC, YWHAH, PCNA, YWHAZ, CCNE2, CCNA1, CCNB1, CCNA2, CCND2, CCNB2, CCNH, PLK1, CDC6, CDC45, MCM2, MCM3, MCM9, MCM6, MCM4, MCM10, HDAC1, ORC2, ORC6, E2F5, E2F6, E2F1, HDAC2, E2F2, E2F3, HDAC3, HDAC7, RBL1, UBE2F, TGFB1, BUB1B, CDC20, CDK1, MCM5
